MNXR181770: aldehyde dehydrogenase [NAD(P)+]

Reaction: NADH (MNXM10) + (9E)-octadecenoate (MNXM1364394) + 2 H(+) (MNXM1) = cis-9-octadecenal (MNXM737572) + NAD(+) (MNXM8) + H2O (WATER)
Mass and charge balanced.
Compounds:
- NADH (MNXM10; chebi:57945), C21H27N7O14P2, charge -2, SMILES NC(=O)C1=CN([C@@H]2O[C@H](COP(=O)([O-])OP(=O)([O-])OC[C@H]3O[C@@H](N4C=NC5=C4N=CN=C5N)[C@H](O)[C@@H]3O)[C@@H](O)[C@H]2O)C=CC1
- (9E)-octadecenoate (MNXM1364394; chebi:30825), C18H33O2, charge -1, SMILES CCCCCCCC/C=C/CCCCCCCC(=O)[O-]
- H(+) (MNXM1; mnx:PROTON), H, charge 1, SMILES [H+]
- cis-9-octadecenal (MNXM737572; metacycM:CPD-12667), C18H34O, charge 0, SMILES CCCCCCCC/C=C\CCCCCCCC=O
- NAD(+) (MNXM8; chebi:57540), C21H26N7O14P2, charge -1, SMILES NC(=O)C1=CC=C[N+]([C@@H]2O[C@H](COP(=O)([O-])OP(=O)([O-])OC[C@H]3O[C@@H](N4C=NC5=C4N=CN=C5N)[C@H](O)[C@@H]3O)[C@@H](O)[C@H]2O)=C1
- H2O (WATER; mnx:WATER), H2O, charge 0, SMILES [H]O[H]
EC numbers: 1.2.1.5 (aldehyde dehydrogenase [NAD(P)(+)])

The same reaction in each source database:
- ModelSEED rxn36453 (aldehyde dehydrogenase [NAD(P)+]; ALDEHYDE-DEHYDROGENASE-NADORNOP+-RXN.c.metaexp.CPD-12667_CPD-14260_NAD_NADH; ALDH; aldehyde:NAD(P)+ oxidoreductase): H2O + NAD + 9-octadecenal = NADH + 2 H+ + Elaidinsaure
